MNXR173896: R09995

Reaction: alpha,alpha-trehalose = Starch + H2O
Not balanced or not checked.
Compounds:
- alpha,alpha-trehalose (MNXM1364185; chebi:16551), C12H22O11, charge 0, SMILES OC[C@H]1O[C@H](O[C@H]2O[C@H](CO)[C@@H](O)[C@H](O)[C@H]2O)[C@H](O)[C@@H](O)[C@@H]1O
- Starch (MNXM725905; seedM:cpd11657)
- H2O (WATER; mnx:WATER), H2O, charge 0, SMILES [H]O[H]

The same reaction in each source database:
- ModelSEED rxn16841 (R09995): H2O + Starch = TRHL
